elovl7a, ELOVL fatty acid elongase 7a (Danio rerio)

Lipid-related gene in the LIPID MAPS Proteome Database (LMP011585). Gene ID 334217. UniProt Q7ZVN0.

Synonyms: elovl7; fi36f02; zgc:55879; wu:fi36f02
Catalytic Activity: A very-long-chain acyl-CoA + malonyl-CoA = CoA + a very-long-chain 3-oxoacyl-CoA + CO(2).
Similarity: Belongs to the ELO family.
GO function: transferase activity (IEA)
GO process: fatty acid biosynthetic process (IEA)
GO component: integral component of membrane (IEA)
Domains: ELO family